Pathway figure: Cellular metabolism networks
Paper: Metabolic Control of Dendritic Cell Functions: Digesting Information. Stefanie K. Wculek, et al. Front Immunol. 2019;10:775. PMC6496459, F2
Automatic matches of the figure's words to Homo sapiens gene names (unchecked): FASN, LDHA, MPC1, PDK4, PDK1, PDK3, PDK2, C2, C3

Caption: Cellular metabolism networks. Glucose is imported from the extracellular environment and can generate glycogen stores, be used in the pentose phosphate pathway to generate reducing power, or be oxidized during glycolysis to obtain adenosine triphosphate (ATP). Pyruvate generated from glycolysis can either be partially oxidized to lactate to quickly regenerate the consumed nicotinamide adenine dinucleotide (NADH) or translocate into the mitochondria to be completely oxidized thought the tricarboxylic acid (TCA) cycle. The TCA cycle can also be fueled by fatty acids via fatty acid oxidation or glutamine via glutaminolysis. The electrons released by glycolysis and the TCA cycle enter into the electron transport chain composed of complex I–V (CI–CV) where ATP is generated by oxidative phosphorylation (OXPHOS). Frequently used metabolic inhibitors are indicated in red. 2-DG, 2-deoxy-D-glucose; ACC, acetyl-CoA carboxylase; αKGDH, α-ketoglutarate dehydrogenase; CoA, coenzyme A; CPT1, carnitine palmitoyltransferase 1, CTP, citrate transport protein; DHAP, dihydroxyacetone phosphate; DON, 6-Diazo-5-oxo-L-norleucine; ENO1, enolase 1; F1,6biP, fructose 1,6 biphosphate; F5P, fructose 5 phosphate; F6P, fructose 6 phosphate; FASN, fatty acid synthase; G1P, glucose 1 phosphate, G6P, glucose 6 phosphate; G6PDH, glucose 6 phosphate dehydrogenase; GA3P, glyceraldehyde 3 phosphate, GLUT1, glucose transporter 1; HK-II, hexokinase 2; IDH, isocitrate dehydrogenase; LDHA, lactate dehydrogenase A; MPC1, mitochondrial pyruvate carrier 1; NADPH, nicotinamide adenine dinucleotide phosphate; PDH, pyruvate dehydrogenase PDK1-4, pyruvate dehydrogenase kinase 1-4, PEP, phosphoenolpyruvate; PFK1, phosphofructokinase-1; PKM2, pyruvate kinase isozyme M2; PYG, glycogen phosphorylase; R5P, ribose 5-phosphate; SDH, succinate dehydrogenase; TOFA, 5-(Tetradecyloxy)-2-furoic acid.
